L20_leader regulon
Leuconostoc mesenteroides subsp. mesenteroides ATCC 8293, RegPrecise 3

Biological process: Ribosome biogenesis
Regulator family: RF00558
Regulog: L20_leader - Lactobacillaceae
Regulator type: RNA regulatory element
Size: 3 genes in 1 operons
Method: comparative genomics reconstruction; positions are relative to the first gene's start codon

Regulated operons:
- infC-rpmI-rplT. Element: GTTGAACAAGTAGAA... at -246 (score 57.7). Genes: infC (LEUM_1443): Translation initiation factor 3; rpmI (LEUM_1442): LSU ribosomal protein L35p; rplT (LEUM_1441): LSU ribosomal protein L20p.
